Data on one enzyme class from the literature (BRENDA) (part 1 of 3)
Reaction: UDP-N-acetyl-D-glucosamine + 6-(alpha-D-mannosyl)-beta-D-mannosyl-R = UDP + 6-(2-[N-acetyl-beta-D-glucosaminyl]-alpha-D-mannosyl)-beta-D-mannosyl-R

Natural substrates and products:
- the enzyme is required for the chain initiation and elongation of the heparan sulfate backbone; Drosophila melanogaster [Izumikawa 2006]
- the gene is alternatively spliced and developmmentally regulated; Drosophila melanogaster [Tsitilou 2003]
- alpha-D-Man-(1->6)-[beta-D-GlcNAc(1->2)-alpha-D-Man(1->3)]-beta-D-Man-(1->4)-beta-D-GlcNAc-(1->4)-D-GlcNAc + UDP-GlcNAc -> ? (i.e. pyridylaminated MGn glycan, an intermediate during N-glycan processing); Bombyx mori [Miyazaki 2019]
- UDP-alpha-D-GlcNAc + beta-D-GlcNAc-(1->2)-alpha-D-Man-(1->3)-[alpha-D-Man-(1->6)]-beta-D-Man-(1->4)-beta-D-GlcNAc-(1->4)-beta-D-GlcNAc-N-Asn-[protein] -> UDP + beta-D-GlcNAc-(1->2)-alpha-D-Man-(1->3)-[beta-D-GlcNAc-(1->2)-alpha-D-Man-(1->6)]-beta-D-Man-(1->4)-beta-D-GlcNAc-(1->4)-beta-D-GlcNAc-N-Asn-[protein]; Homo sapiens [Kadirvelraj 2018]
- UDP-alpha-D-GlcNAc + beta-D-GlcNAc-(1->2)-alpha-D-Man-(1->3)-[alpha-D-Man-(1->6)]-beta-D-Man-(1->4)-beta-D-GlcNAc-(1->4)-beta-D-GlcNAc-N-Asn-[VSG221 protein] -> UDP + beta-D-GlcNAc-(1->2)-alpha-D-Man-(1->3)-[beta-D-GlcNAc-(1->2)-alpha-D-Man-(1->6)]-beta-D-Man-(1->4)-beta-D-GlcNAc-(1->4)-beta-D-GlcNAc-N-Asn-[VSG221 protein]; Trypanosoma brucei brucei, Trypanosoma brucei brucei 927/4 GUTat10.1 [Damerow 2016]
- UDP-GlcNAc + alpha-D-Man-(1->3)-alpha-D-Man-(1->6)-alpha-D-Man -> ?; Trypanosoma brucei brucei, Trypanosoma brucei brucei 927/4 GUTat10.1 [Damerow 2016]
- UDP-GlcNAc + alpha-D-Man-(1->6)-[alpha-D-Man-(1->3)]-beta-D-Man(1->4)-beta-D-GlcNAc-(1->4)-D-GlcNAc -> UDP + beta-D-GlcNAc-(1->2)-alpha-D-Man-(1->6)-[alpha-D-Man-(1->3)]-beta-D-Man-(1->4)-beta-D-GlcNAc-(1->4)-D-GlcNAc; Trypanosoma brucei brucei, Trypanosoma brucei brucei 927/4 GUTat10.1 [Damerow 2016]
- UDP-N-acetyl-D-glucosamine + alpha-D-mannosyl-1,6-(N-acetyl-beta-D-glucosaminyl-1,2-alpha-D-mannosyl-1,3)-beta-D-mannosyl-R -> UDP + N-acetyl-beta-D-glucosaminyl 1,2-alpha-D-mannosyl-1,6-(N-acetyl-beta-D-glucosaminyl-1,2-alpha-D-mannosyl-1,3)-beta-D-mannosyl-R (the enzyme catalyzes an essential step in the biosynthetic pathway leading from high mannose to complex N-linked oligosaccharides); Xenopus laevis [Mucha 2003]
- UDP-N-acetyl-D-glucosamine + alpha-D-mannosyl-1,6-(N-acetyl-D-glucosaminyl-1,2-alpha-D-mannosyl-1,3)-beta-D-mannosyl-1,4-N-acetylglucosaminyl-R -> UDP + N-acetyl-beta-D-glucosaminyl-1,2-alpha-D-mannosyl-1,6-(N-acetyl-beta-D-glucosaminyl-1,2-alpha-D-mannosyl-1,3)-beta-D-mannosyl-1,4-N-acetylglucosaminyl-R (essential for biosynthesis of complex N-linked oligosaccharides); Rattus norvegicus [Bendiak 1987]

Substrates and products:
- binding structure of acceptor substrate and UDP, overview; Homo sapiens [Kadirvelraj 2018]
- the enzyme cannot use Man3GlcNAc2 and Manalpha(1->6)[Manbeta(1->3)]Manbeta(1->4)GlcNAcbeta(1->4)GlcNAcbeta-2-pyridyl-aminoside as substrate; Spodoptera frugiperda [Geisler 2012]
- the recombinant enzyme exhibits glycosyltransferase activity and strict substrate specificity. The acceptor substrate specificity of enzyme mutant HF-hGnTIIDELTA29 is examined using UDP-GlcNAc as a donor substrate and MM-PA, GnM-PA, GnGn-PA, and p-nitrophenyl-alpha-mannopyranoside as acceptor substrates instead of MGn-PA, overview; Homo sapiens [Miyazaki 2018]
- UDP-alpha-D-GlcNAc + beta-D-GlcNAc-(1->2)-alpha-D-Man-(1->3)-[alpha-D-Man-(1->6)]-beta-D-Man-(1->4)-beta-D-GlcNAc-(1->4)-beta-D-GlcNAc-N-Asn -> ? (Gbeta-D-GlcNAc-(1->2)-alpha-D-Man-(1->3)-[alpha-D-Man-(1->6)]-beta-D-Man-(1->4)-beta-D-GlcNAc-(1->4)-beta-D-GlcNAc-N-Asn glycan acceptor (GlcNAc-Man3-GlcNAc2-Asn) is used as acceptor substrate in enzyme assay, generated by enzymatic modification of a sialylglycopeptide (SGP) isolated from hen egg yolks and purified); Homo sapiens [Kadirvelraj 2018]
- UDP-GlcNAc + GlcNAcMan3GlcNAc2-pyridylamine -> UDP + GlcNAc2Man3GlcNAc2-pyridylamine; Bombyx mori [Kajiura 2020]
- UDP-N-acetyl-D-glucosamine + 3-deoxy-Manalpha(1-6)(GlcNAcbeta(1-2)Manalpha(1-3))Manbeta-octyl -> UDP + GlcNAcbeta(1-2)3-deoxy-Manalpha(1-6)(GlcNAcbeta(1-2)Manalpha(1-3))Manbeta-octyl; Homo sapiens [Schachter 2003]
- UDP-N-acetyl-D-glucosamine + 3-O-methyl-alpha-D-mannosyl-1,6-(N-acetyl-beta-D-glucosaminyl-1,2-alpha-D-mannosyl-1,3)-beta-D-mannosyl-O-octyl -> UDP + N-acetyl-beta-D-glucosaminyl-1,2-(3-O-methyl-alpha-D-mannosyl)-1,6-(N-acetyl-beta-D-glucosaminyl-1,2-alpha-D-mannosyl-1,3)-beta-D-mannosyl-O-octyl; Oryctolagus cuniculus [Reck 1994a]
- UDP-N-acetyl-D-glucosamine + 3-O-methyl-Manalpha(1-6)(GlcNAcbeta(1-2)Manalpha(1-3))Manbeta-octyl -> UDP + GlcNAcbeta(1-2)3-O-methyl-Manalpha(1-6)(GlcNAcbeta(1-2)Manalpha(1-3))Manbeta-octyl; Homo sapiens [Schachter 2003]
- UDP-N-acetyl-D-glucosamine + 4-deoxy-Manalpha(1-6)(GlcNAcbeta(1-2)Manalpha(1-3))Manbeta-octyl -> UDP + GlcNAcbeta(1-2)4-deoxy-Manalpha(1-6)(GlcNAcbeta(1-2)Manalpha(1-3))Manbeta-octyl; Homo sapiens [Schachter 2003]
- UDP-N-acetyl-D-glucosamine + 4-O-methyl-alpha-D-mannosyl-1,6-(N-acetyl-beta-D-glucosaminyl-1,2-alpha-D-mannosyl-1,3)-beta-D-mannosyl-O-octyl -> UDP + N-acetyl-beta-D-glucosaminyl-1,2-(4-O-methyl-alpha-D-mannosyl)-1,6-(N-acetyl-beta-D-glucosaminyl-1,2-alpha-D-mannosyl-1,3)-beta-D-mannosyl-O-octyl; Oryctolagus cuniculus, Rattus norvegicus [Reck 1994a, Reck 1994b]
- UDP-N-acetyl-D-glucosamine + 4-O-methyl-Manalpha(1-6)(GlcNAcbeta(1-2)Manalpha(1-3))Manbeta-octyl -> UDP + GlcNAcbeta(1-2)4-O-methyl-Manalpha(1-6)(GlcNAcbeta(1-2)Manalpha(1-3))Manbeta-octyl; Homo sapiens [Schachter 2003]
- UDP-N-acetyl-D-glucosamine + 6-deoxy-Manalpha(1-6)(GlcNAcbeta(1-2)Manalpha(1-3))Manbeta-octyl -> UDP + GlcNAcbeta(1-2)6-deoxy-Manalpha(1-6)(GlcNAcbeta(1-2)Manalpha(1-3))Manbeta-octyl; Homo sapiens [Schachter 2003]
- UDP-N-acetyl-D-glucosamine + 6-O-methyl-alpha-D-mannosyl-1,6-(N-acetyl-beta-D-glucosaminyl-1,2-alpha-D-mannosyl-1,3)-beta-D-mannosyl-O-octyl -> UDP + N-acetyl-beta-D-glucosaminyl-1,2-(6-O-methyl-alpha-D-mannosyl)-1,6-(N-acetyl-beta-D-glucosaminyl-1,2-alpha-D-mannosyl-1,3)-beta-D-mannosyl-O-octyl; Oryctolagus cuniculus [Reck 1994a]
- UDP-N-acetyl-D-glucosamine + 6-O-methyl-Manalpha(1-6)(GlcNAcbeta(1-2)Manalpha(1-3))Manbeta-octyl -> UDP + GlcNAcbeta(1-2)6-O-methyl-Manalpha(1-6)(GlcNAcbeta(1-2)Manalpha(1-3))Manbeta-octyl; Homo sapiens [Schachter 2003]
- UDP-N-acetyl-D-glucosamine + alpha-D-mannosyl-1,6-(N-acetyl-beta-D-glucosaminyl-1,2-6-deoxy-alpha-D-mannosyl-1,3)-beta-D-mannosyl-O-octyl -> UDP + N-acetyl-beta-D-glucosaminyl-1,2-alpha-D-mannosyl-1,6-(N-acetyl-beta-D-glucosaminyl-1,2-6-deoxy-alpha-D-mannosyl-1,3)-beta-D-mannosyl-O-octyl; Rattus norvegicus [Reck 1994b]
- UDP-N-acetyl-D-glucosamine + alpha-D-mannosyl-1,6-(N-acetyl-beta-D-glucosaminyl-1,2-alpha-D-mannosyl-1,3)-beta-D-mannosyl-1,4-N-acetylglucosaminyl-R -> UDP + N-acetyl-beta-D-glucosaminyl-1,2-alpha-D-mannosyl-1,6-(N-acetyl-beta-D-glucosaminyl-1,2-alpha-D-mannosyl-1,3)-beta-D-mannosyl-1,4-N-acetylglucosaminyl-R; Bos taurus, Sus scrofa, Gallus gallus, Mesocricetus auratus, Oncorhynchus mykiss, Bombyx mori, Spodoptera frugiperda, Mamestra brassicae, Rattus norvegicus, Arabidopsis thaliana, Homo sapiens, Mus musculus, Oryctolagus cuniculus [Harpaz 1980, Oppenheimer 1981, Schachter 1989, Fritz 1994, Altmann 1993, Alton 1994, Rogers 1983, Strasser 2000, Tan 1995, Schachter 1997, Chen 1998, Zhang 2000, Wang 2002, Reck 1994a, Leeb 1997, Reck 1994b, D'Agostaro 1995]
- UDP-N-acetyl-D-glucosamine + alpha-D-mannosyl-1,6-(N-acetyl-beta-D-glucosaminyl-1,2-alpha-D-mannosyl-1,3)-beta-D-mannosyl-1,4-N-acetylglucosaminyl-R -> UDP + N-acetyl-beta-D-glucosaminyl-1,2-alpha-D-mannosyl-1,6-(N-acetyl-beta-D-glucosaminyl-1,2-alpha-D-mannosyl-1,3)-beta-D-mannosyl-1,4-N-acetylglucosaminyl-R (R represents the remainder of the N-oligosaccharide core (n fucose), R: H or 1,4-(+/-)-fucose-1,6-N-acetylglucosaminyl-1-N-asparagine); Rattus norvegicus [Bendiak 1987]
- UDP-N-acetyl-D-glucosamine + alpha-D-mannosyl-1,6-(N-acetyl-beta-D-glucosaminyl-1,2-alpha-D-mannosyl-1,3)-beta-D-mannosyl-1,4-N-acetylglucosaminyl-R -> UDP + N-acetyl-beta-D-glucosaminyl-1,2-alpha-D-mannosyl-1,6-(N-acetyl-beta-D-glucosaminyl-1,2-alpha-D-mannosyl-1,3)-beta-D-mannosyl-1,4-N-acetylglucosaminyl-R (UDP-N-acetyl-D-glucosamine cannot be replaced by UDP-N-acetylgalactosamine, UDPgalactose, UDPxylose, UDPglucose or GDPfucose); Vigna radiata var. radiata [Szumilo 1987]
- UDP-N-acetyl-D-glucosamine + alpha-D-mannosyl-1,6-(N-acetyl-beta-D-glucosaminyl-1,2-alpha-D-mannosyl-1,3)-beta-D-mannosyl-1,4-N-acetylglucosaminyl-R -> UDP + N-acetyl-beta-D-glucosaminyl-1,2-alpha-D-mannosyl-1,6-(N-acetyl-beta-D-glucosaminyl-1,2-alpha-D-mannosyl-1,3)-beta-D-mannosyl-1,4-N-acetylglucosaminyl-R (acceptors are free and protein-matrix-bound glycans); Rattus norvegicus [Shao 1988]
- UDP-N-acetyl-D-glucosamine + alpha-D-mannosyl-1,6-(N-acetyl-beta-D-glucosaminyl-1,2-alpha-D-mannosyl-1,3)-beta-D-mannosyl-1,4-N-acetylglucosaminyl-R -> UDP + N-acetyl-beta-D-glucosaminyl-1,2-alpha-D-mannosyl-1,6-(N-acetyl-beta-D-glucosaminyl-1,2-alpha-D-mannosyl-1,3)-beta-D-mannosyl-1,4-N-acetylglucosaminyl-R (best acceptor, high specificity); Vigna radiata var. radiata [Szumilo 1987]
- UDP-N-acetyl-D-glucosamine + alpha-D-mannosyl-1,6-(N-acetyl-beta-D-glucosaminyl-1,2-alpha-D-mannosyl-1,3)-beta-D-mannosyl-1,4-N-acetylglucosaminyl-R -> UDP + N-acetyl-beta-D-glucosaminyl-1,2-alpha-D-mannosyl-1,6-(N-acetyl-beta-D-glucosaminyl-1,2-alpha-D-mannosyl-1,3)-beta-D-mannosyl-1,4-N-acetylglucosaminyl-R (no acceptor substrates: overview); Vigna radiata var. radiata [Szumilo 1987]
- UDP-N-acetyl-D-glucosamine + alpha-D-mannosyl-1,6-(N-acetyl-beta-D-glucosaminyl-1,2-alpha-D-mannosyl-1,3)-beta-D-mannosyl-1,4-N-acetylglucosaminyl-R -> UDP + N-acetyl-beta-D-glucosaminyl-1,2-alpha-D-mannosyl-1,6-(N-acetyl-beta-D-glucosaminyl-1,2-alpha-D-mannosyl-1,3)-beta-D-mannosyl-1,4-N-acetylglucosaminyl-R (or 1,4-(+/-)-fucose-1,6-N-acetylglucosamine-pyridinylamine (with or without xylose in 1,2-beta-linkage to the beta-mannosyl residue)); Acer pseudoplatanus [Tezuka 1992]
- UDP-N-acetyl-D-glucosamine + alpha-D-mannosyl-1,6-(N-acetyl-beta-D-glucosaminyl-1,2-alpha-D-mannosyl-1,3)-beta-D-mannosyl-2-aminopyridine -> UDP + N-acetyl-beta-D-glucosaminyl 1,2-alpha-D-mannosyl-1,6-(N-acetyl-beta-D-glucosaminyl-1,2-alpha-D-mannosyl-1,3)-beta-D-mannosyl-2-aminopyridine; Homo sapiens [Kim 2008]
- UDP-N-acetyl-D-glucosamine + alpha-D-mannosyl-1,6-(N-acetyl-beta-D-glucosaminyl-1,2-alpha-D-mannosyl-1,3)-beta-D-mannosyl-O-octyl -> UDP + N-acetyl-beta-D-glucosaminyl-1,2-alpha-D-mannosyl-1,6-(N-acetyl-beta-D-glucosaminyl-1,2-alpha-D-mannosyl-1,3)-beta-D-mannosyl-O-octyl; Oryctolagus cuniculus, Rattus norvegicus [Reck 1994a, Reck 1994b]
- UDP-N-acetyl-D-glucosamine + betaGlc-O(CH2)7CH3 -> ?; Mus musculus [Lee 2007]
- UDP-N-acetyl-D-glucosamine + dideoxytetrasaccharide -> UDP + dideoxypentasaccharide; Rattus norvegicus [Alton 1994]
- UDP-N-acetyl-D-glucosamine + Manalpha(1-6)(GlcNAcbeta(1-2)-6-deoxy-Manalpha(1-3))Manbeta-octyl -> UDP + GlcNAcbeta(1-2)Manalpha(1-6)(GlcNAcbeta(1-2)-6-deoxy-Manalpha(1-3))Manbeta-octyl; Homo sapiens [Schachter 2003]
- UDP-N-acetyl-D-glucosamine + Manalpha(1-6)(GlcNAcbeta(1-2)4-O-methyl-Manalpha(1-3))Manbeta-octyl -> UDP + GlcNAcbeta(1-2)Manalpha(1-6)(GlcNAcbeta(1-2)4-O-methyl-Manalpha(1-3))Manbeta-octyl; Homo sapiens [Schachter 2003]
- UDP-N-acetyl-D-glucosamine + Manalpha(1-6)(GlcNAcbeta(1-2)Manalpha(1-3))-4-deoxy-Manbeta-octyl -> UDP + GlcNAcbeta(1-2)Manalpha(1-6)(GlcNAcbeta(1-2)Manalpha(1-3))-4-deoxy-Manbeta-octyl; Homo sapiens [Schachter 2003]
- UDP-N-acetyl-D-glucosamine + Manalpha(1-6)(GlcNAcbeta(1-2)Manalpha(1-3))Manbeta-octyl -> UDP + GlcNAcbeta(1-2)Manalpha(1-6)(GlcNAcbeta(1-2)Manalpha(1-3))Manbeta-octyl; Xenopus laevis, Homo sapiens [Mucha 2003, Schachter 2003]
- UDP-N-acetyl-D-glucosamine + Manalpha(1->6)[GlcNAcbeta(1->2)-Manbeta(1->3)]Manbeta(1->4)GlcNAcbeta(1->4)GlcNAcbeta-2-pyridyl-aminoside -> ? (the enzyme can transfer a second N-acetylglucosamine residue to the product of the first transferase reaction but in an extremely slow reaction that is unlikely to be biologically relevant); Spodoptera frugiperda [Geisler 2012]

Metals and ions:
- Ca2+, Co2+, Cu2+ and Mg2+ cannot replace Mn2+; Oncorhynchus mykiss [Fritz 1994]
- Ca2+, Co2+, Cu2+, Hg2+, Mg2+ or Zn2+ cannot replace Mn2+, at 1 or 2.5 mM each; Vigna radiata var. radiata [Szumilo 1987]
- Cd2+ (activation, can replace Mn2+ to some extent, 0.5-1 mM); Vigna radiata var. radiata [Szumilo 1987]
- Mg2+ (required); Trypanosoma brucei brucei [Damerow 2016]
- Mn2+; Oncorhynchus mykiss [Fritz 1994]
- Mn2+ (10-15 mM); Mesocricetus auratus [Schachter 1989]
- Mn2+ (2-3 mM); Vigna radiata var. radiata [Szumilo 1987]
- Mn2+ (dependent on); Homo sapiens, Bombyx mori [Kadirvelraj 2018, Kajiura 2020]
- Mn2+ (required); Homo sapiens, Bombyx mori [Miyazaki 2018, Miyazaki 2019]
- Mn2+ (required for activity); Spodoptera frugiperda [Geisler 2012]
- Mn2+ (requirement); Mesocricetus auratus, Vigna radiata var. radiata [Schachter 1989, Szumilo 1987]

Activators (+):
- CHAPS; Oncorhynchus mykiss [Fritz 1994]
- Triton X-100; Oncorhynchus mykiss [Fritz 1994]
- Triton X-100 (activation, 0.1%); Vigna radiata var. radiata [Szumilo 1987]
- Zwittergent 3-12; Oncorhynchus mykiss [Fritz 1994]

Inhibitors (-):
- 2-deoxy-alpha-D-mannosyl-1,6-(N-acetyl-beta-D-glucosaminyl-1,2-alpha-D-mannosyl-1,3)-beta-D-mannosyl-O-octyl (reversible inhibition); Oryctolagus cuniculus [Reck 1994a]
- 2-deoxy-Manalpha(1-6)(GlcNAcbeta(1-2)Manalpha(1-3))Man-beta-octyl; Homo sapiens [Schachter 2003]
- 3-O-(4,4-azopentyl)-Manalpha(1-6)(GlcNAcbeta(1-2)Manalpha(1-3))Man-beta-octyl; Homo sapiens [Schachter 2003]
- 3-O-(5-aminopentyl)-Manalpha(1-6)(GlcNAcbeta(1-2)Manalpha(1-3))Man-beta-octyl; Homo sapiens [Schachter 2003]
- 3-O-pentyl-Manalpha(1-6)(GlcNAcbeta(1-2)Manalpha(1-3))Man-beta-octyl; Homo sapiens [Schachter 2003]
- 5-Hg-UDP (reversible); Rattus norvegicus [Bendiak 1987]
- 5-Hg-UDP-N-acetylglucosamine (reversible); Rattus norvegicus [Bendiak 1987]
- 6-deoxy-alpha-D-mannosyl-1,6-(N-acetyl-beta-D-glucosaminyl-1,2-alpha-D-mannosyl-1,3)-beta-D-mannosyl-O-octyl; Rattus norvegicus [Reck 1994b]
- EDTA; Sus scrofa [Oppenheimer 1981]
- EDTA (complete inhibition in the presence of EDTA); Spodoptera frugiperda [Geisler 2012]
- GlcNAcbeta(1-2)Manalpha(1-3)Man-beta-octyl; Homo sapiens [Schachter 2003]
- N-acetyl-beta-D-glucosaminyl-1,2-alpha-D-mannosyl-1,3-beta-D-mannosyl-octyl; Rattus norvegicus [Reck 1994b]
- O-(4,4-azo)pentyl-alpha-D-mannosyl-1,6-(N-acetyl-beta-D-glucosaminyl-1,2-alpha-D-mannosyl-1,3)-beta-D-mannosyl-O-octyl; Rattus norvegicus [Reck 1994b]
- O-(4,4-azo)pentyl-alpha-D-mannosyl-1,6-(N-acetyl-beta-D-glucosaminyl-1,2-alpha-D-mannosyl-1,3)-beta-D-mannosyl-O-octyl (irreversible inhibition); Oryctolagus cuniculus [Reck 1994a]
- O-(5-amino)pentyl-alpha-D-mannosyl-1,6-(N-acetyl-beta-D-glucosaminyl-1,2-alpha-D-mannosyl-1,3)-beta-D-mannosyl-O-octyl (reversible inhibition); Oryctolagus cuniculus [Reck 1994a]
- O-(5-iodoacetamido)pentyl-alpha-D-mannosyl-1,6-(N-acetyl-beta-D-glucosaminyl-1,2-alpha-D-mannosyl-1,3)-beta-D-mannosyl-O-octyl (irreversible inhibition); Oryctolagus cuniculus [Reck 1994a]
- O-pentyl-alpha-D-mannosyl-1,6-(N-acetyl-beta-D-glucosaminyl-1,2-alpha-D-mannosyl-1,3)-beta-D-mannosyl-O-octyl (reversible inhibition); Oryctolagus cuniculus [Reck 1994a]

Ki:
- 0.13 mM for 2-deoxy-Manalpha(1-6)(GlcNAcbeta(1-2)Manalpha(1-3))Man-beta-octyl; Homo sapiens [Schachter 2003]
- 0.9 mM for GlcNAcbeta(1-2)Manalpha(1-3)Man-beta-octyl; Homo sapiens [Schachter 2003]
- 1 mM for 3-O-(4,4-azopentyl)-Manalpha(1-6)(GlcNAcbeta(1-2)Manalpha(1-3))Man-beta-octyl; Homo sapiens [Schachter 2003]
- 2.4 mM for 3-O-pentyl-Manalpha(1-6)(GlcNAcbeta(1-2)Manalpha(1-3))Man-beta-octyl; Homo sapiens [Schachter 2003]
- 2.5 mM for 3-O-(5-aminopentyl)-Manalpha(1-6)(GlcNAcbeta(1-2)Manalpha(1-3))Man-beta-octyl; Homo sapiens [Schachter 2003]

KM:
- 0.0166 mM for alpha-D-mannosyl-1,6-(N-acetyl-D-glucosaminyl-1,2-alpha-D-mannosyl-1,3)-beta-D-mannosyl-1,4-N-acetylglucosaminyl-R (pH 6.5); Vigna radiata var. radiata [Szumilo 1987]
- 0.018 mM for UDP-N-acetylglucosamine (pH 6.5); Vigna radiata var. radiata [Szumilo 1987]
- 0.062 mM for beta-D-GlcNAc-(1->2)-alpha-D-Man-(1->3)-[alpha-D-Man-(1->6)]-beta-D-Man-(1->4)-beta-D-GlcNAc-(1->4)-beta-D-GlcNAc-N-Asn (pH 7.0, 37°C, recombinant wild-type mutant expressed from HEK-293F cells); Homo sapiens [Kadirvelraj 2018]
- 0.0782 mM for beta-D-GlcNAc-(1->2)-alpha-D-Man-(1->3)-[alpha-D-Man-(1->6)]-beta-D-Man-(1->4)-beta-D-GlcNAc-(1->4)-beta-D-GlcNAc-N-Asn (pH 7.0, 37°C, recombinant wild-type mutant expressed from HEK-293S cells); Homo sapiens [Kadirvelraj 2018]
- 0.1 mM for alpha-D-mannosyl-1,6-(N-acetyl-D-glucosaminyl-1,2-alpha-D-mannosyl-1,3)-beta-D-mannosyl-1,4-N-acetylglucosaminyl-R (37°C); Bos taurus [Harpaz 1980]
- 0.115 mM for beta-D-GlcNAc-(1->2)-alpha-D-Man-(1->3)-[alpha-D-Man-(1->6)]-beta-D-Man-(1->4)-beta-D-GlcNAc-(1->4)-beta-D-GlcNAc-N-Asn (pH 7.0, 37°C, recombinant mutant N318A); Homo sapiens [Kadirvelraj 2018]
- 0.13 mM for alpha-D-mannosyl-1,6-(N-acetyl-beta-D-glucosaminyl-1,2-alpha-D-mannosyl-1,3)-beta-D-mannosyl-O-octyl (37°C); Rattus norvegicus [Reck 1994b]
- 0.13 mM for Manalpha(1-6)(GlcNAcbeta(1-2)Manalpha(1-3))Manbeta-octyl; Homo sapiens [Schachter 2003]
- 0.145 mM for beta-D-GlcNAc-(1->2)-alpha-D-Man-(1->3)-[alpha-D-Man-(1->6)]-beta-D-Man-(1->4)-beta-D-GlcNAc-(1->4)-beta-D-GlcNAc-N-Asn (pH 7.0, 37°C, recombinant mutant Y294A); Homo sapiens [Kadirvelraj 2018]
- 0.16 mM for 4-O-methyl-alpha-D-mannosyl-1,6-(N-acetyl-beta-D-glucosaminyl-1,2-alpha-D-mannosyl-1,3)-beta-D-mannosyl-O-octyl (37°C); Rattus norvegicus [Reck 1994b]
- 0.16 mM for Manalpha(1-6)(GlcNAcbeta(1-2)4-O-methyl-Manalpha(1-3))Manbeta-octyl; Homo sapiens [Schachter 2003]
- 0.17 mM for beta-D-GlcNAc-(1->2)-alpha-D-Man-(1->3)-[alpha-D-Man-(1->6)]-beta-D-Man-(1->4)-beta-D-GlcNAc-(1->4)-beta-D-GlcNAc-N-Asn (pH 7.0, 37°C, recombinant mutant W346A); Homo sapiens [Kadirvelraj 2018]
- 0.19 mM for alpha-D-mannosyl-1,6-(N-acetyl-D-glucosaminyl-1,2-alpha-D-mannosyl-1,3)-beta-D-mannosyl-1,4-N-acetylglucosaminyl-R (pH 6.5, 37°C); Mesocricetus auratus [Schachter 1989]
- 0.2 mM for 6-O-methyl-Manalpha(1-6)(GlcNAcbeta(1-2)Manalpha(1-3))Manbeta-octyl; Homo sapiens [Schachter 2003]
- 0.22 mM for 4-deoxy-Manalpha(1-6)(GlcNAcbeta(1-2)Manalpha(1-3))Manbeta-octyl; Homo sapiens [Schachter 2003]
- 0.223 mM for beta-D-GlcNAc-(1->2)-alpha-D-Man-(1->3)-[alpha-D-Man-(1->6)]-beta-D-Man-(1->4)-beta-D-GlcNAc-(1->4)-beta-D-GlcNAc-N-Asn (pH 7.0, 37°C, recombinant mutant R198A); Homo sapiens [Kadirvelraj 2018]
- 0.23 mM for UDP-N-acetylglucosamine (pH 6.5, 37°C); Oncorhynchus mykiss [Fritz 1994]
- 0.25 mM for 6-deoxy-Manalpha(1-6)(GlcNAcbeta(1-2)Manalpha(1-3))Manbeta-octyl; Homo sapiens [Schachter 2003]
- 0.26 mM for 3-O-methyl-Manalpha(1-6)(GlcNAcbeta(1-2)Manalpha(1-3))Manbeta-octyl; Homo sapiens [Schachter 2003]
- 0.26 mM for 4-O-methyl-Manalpha(1-6)(GlcNAcbeta(1-2)Manalpha(1-3))Manbeta-octyl; Homo sapiens [Schachter 2003]
- 0.29 mM for beta-D-GlcNAc-(1->2)-alpha-D-Man-(1->3)-[alpha-D-Man-(1->6)]-beta-D-Man-(1->4)-beta-D-GlcNAc-(1->4)-beta-D-GlcNAc-N-Asn (pH 7.0, 37°C, recombinant mutant E259A); Homo sapiens [Kadirvelraj 2018]
- 0.295 mM for UDP-alpha-D-GlcNAc (pH 7.0, 37°C, recombinant wild-type mutant expressed from HEK-293S cells); Homo sapiens [Kadirvelraj 2018]
- 0.349 mM for UDP-alpha-D-GlcNAc (pH 7.0, 37°C, recombinant wild-type mutant expressed from HEK-293F cells); Homo sapiens [Kadirvelraj 2018]
- 0.48 mM for Manalpha(1-6)(GlcNAcbeta(1-2)Manalpha(1-3))-4-deoxy-Manbeta-octyl; Homo sapiens [Schachter 2003]
- 0.55 mM for alpha-D-mannosyl-1,6-(N-acetyl-beta-D-glucosaminyl-1,2-6-deoxy-alpha-D-mannosyl-1,3)-beta-D-mannosyl-O-octyl (37°C); Rattus norvegicus [Reck 1994b]
- 0.55 mM for Manalpha(1-6)(GlcNAcbeta(1-2)-6-deoxy-Manalpha(1-3))Manbeta-octyl; Homo sapiens [Schachter 2003]
- 0.557 mM for beta-D-GlcNAc-(1->2)-alpha-D-Man-(1->3)-[alpha-D-Man-(1->6)]-beta-D-Man-(1->4)-beta-D-GlcNAc-(1->4)-beta-D-GlcNAc-N-Asn (pH 7.0, 37°C, recombinant mutant Y344A); Homo sapiens [Kadirvelraj 2018]
- 0.96 mM for UDP-N-acetylglucosamine (pH 6.5, 37°C); Mesocricetus auratus [Schachter 1989]
- 1.09 mM for UDP-alpha-D-GlcNAc (pH 7.0, 37°C, recombinant mutant Y294A); Homo sapiens [Kadirvelraj 2018]
- 1.4 mM for UDP-alpha-D-GlcNAc (pH 7.0, 37°C, recombinant mutant N318A); Homo sapiens [Kadirvelraj 2018]
- 1.49 mM for UDP-alpha-D-GlcNAc (pH 7.0, 37°C, recombinant mutant R198A); Homo sapiens [Kadirvelraj 2018]
- 2.14 mM for UDP-alpha-D-GlcNAc (pH 7.0, 37°C, recombinant mutant Y344A); Homo sapiens [Kadirvelraj 2018]
- 2.36 mM for UDP-alpha-D-GlcNAc (pH 7.0, 37°C, recombinant mutant D217A); Homo sapiens [Kadirvelraj 2018]
- 3.7 mM for 3-deoxy-Manalpha(1-6)(GlcNAcbeta(1-2)Manalpha(1-3))Manbeta-octyl; Homo sapiens [Schachter 2003]
- 4.3 mM for UDP-alpha-D-GlcNAc (pH 7.0, 37°C, recombinant mutant E259A); Homo sapiens [Kadirvelraj 2018]

Enzyme: EC 2.4.1.143: alpha-1,6-mannosyl-glycoprotein 2-beta-N-acetylglucosaminyltransferase.
Class: Transferases > Glycosyltransferases > Hexosyltransferases
Synonyms: acetylglucosaminyltransferase II, alpha-1,6-mannosyl-glycoprotein beta-1,2-N-acetylglucosaminyltransferase, alpha-1,6-mannosylglycoprotein beta-1-2-N-acetylglucosaminyltransferase, GlcNAc-T II, GlcNAcT-II, GlcNAcTase-II, GnT II, Gnt II-A, Gnt II-B, GnT-II, Mgat2, N-acetylglucosaminyltransferase II, N-acetylglucosaminyltransferase-II, N-acetylglucosaminyltransferases II, N-glycosyl-oligosaccharide-glycoprotein N-acetylglucosaminyltransferase II, TTV/DEXT1, UDP-GlcNAc:alpha6-D-mannoside beta1,2-N-acetylglucosaminyltransferase II, UDP-GlcNAc:mannoside alpha1-6 acetylglucosaminyltransferase, uridine diphosphoacetylglucosamine-alpha-1,6-mannosylglycoprotein beta-1-2-N-acetylglucosaminyltransferase, uridine diphosphoacetylglucosamine-alpha-D-mannoside beta1-2-acetylglucosaminyltransferase, uridine diphosphoacetylglucosamine-mannoside alpha1->6-acetylglucosaminyltransferase
KEGG pathways: N-Glycan biosynthesis; Various types of N-glycan biosynthesis
MetaCyc pathways: complex N-linked glycan biosynthesis (plants); complex N-linked glycan biosynthesis (vertebrates)
Protein:
- Bos taurus, Sus scrofa, Rattus norvegicus, Mesocricetus auratus, Arabidopsis thaliana, Homo sapiens, Mus musculus, Oryctolagus cuniculus, Drosophila melanogaster, Caenorhabditis elegans, Spodoptera frugiperda, Bombyx mori [Harpaz 1980, Oppenheimer 1981, Shao 1988, Schachter 1989, Alton 1994, Bendiak 1987, Rogers 1983, Strasser 2000, Tan 1995, Schachter 1997, Chen 1998, Zhang 2000, Wang 2002, Reck 1994a, Leeb 1997, Reck 1994b, D'Agostaro 1995, Tsitilou 2003, Takamatsu 2005, Tomiya 2003, Schachter 2000, Schachter 2003, Hanneman 2006, Izumikawa 2006, Ito 2007]
- further papers [Kim 2008, Chen 2009, Geisler 2012, Kajiura 2020]
- Bm-N; Bombyx mori, Bombyx mori Bm-N [Altmann 1993]
- CHO-cells; Oncorhynchus mykiss [Fritz 1994]
- IZD-Mb-0503; Mamestra brassicae, Mamestra brassicae IZD-Mb-0503 [Altmann 1993]
- Mgat2 enzymatic activity, but not mRNA transcript levels, differ significantly among the three strains (PL/J C57BL/6 129/Sv); Mus musculus [Lee 2007]
- Sf9 and Sf12; Spodoptera frugiperda [Altmann 1993]
- hen; Gallus gallus [Schachter 1989]
- mung bean; Vigna radiata var. radiata [Szumilo 1987]
- sycamore; Acer pseudoplatanus [Tezuka 1992]
- A0A451FEC8; Bombyx mori [Miyazaki 2019]
- Mgat2 (Q09326); Rattus norvegicus [Bobrowicz 2004]
- MGAT2 (Q10469); Homo sapiens [Miyazaki 2018, Kadirvelraj 2018]
- Q7ZZX7 (Q7ZZX7: Gnt II-A; Q7ZZX7: Gnt II-B); Xenopus laevis [Mucha 2003]
- Tb07.8P12.430;Tb927.7.300 (Q57U24); Trypanosoma brucei brucei, Trypanosoma brucei brucei 927/4 GUTat10.1 [Damerow 2016]

References:
[Tezuka 1992] Tezuka, K.; Hayashi, M.; Ishihara, H.; Akazawa, T.; Takahashi, N. Studies on synthetic pathway of xylose-containing N-linked oligosaccharides deduced from substrate specificities of the processing enzymes in sycamore cells (Acer pseudoplatanus L.) (1992), Eur. J. Biochem., 203, 401-413.
[Harpaz 1980] Harpaz, N.; Schachter, H. Control of glycoprotein synthesis. Bovine colostrum UDP-N-acetylglucosamine:alpha-D-mannoside beta 2-N-acetylglucosaminyltransferase I. Separation from UDP-N-acetylglucosamine:alpha-D-mannoside beta 2-N-acetylglucosaminyltransferase II, partial purification, and substrate specificity (1980), J. Biol. Chem., 255, 4885-4893.
[Oppenheimer 1981] Oppenheimer, C.L.; Eckhardt, A.E.; Hill, R.L. The nonidentity of porcine N-acetylglucosaminyltransferases I and II (1981), J. Biol. Chem., 256, 11477-11482.
[Shao 1988] Shao, M.C.; Wold, F. The effect of the protein matrix on glycan processing in glycoproteins. Kinetic analysis of three rat liver Golgi enzymes (1988), J. Biol. Chem., 263, 5771-5774.
[Schachter 1989] Schachter, H.; Brockhausen, I.; Hull, E. High-performance liquid chromatography assays for N-acetylglucosaminyltransferases involved in N- and O-glycan synthesis (1989), Methods Enzymol., 179, 351-397.
[Fritz 1994] Fritz, T.A.; Gabb, M.M.; Wei, G.; Esko, J.D. Two N-acetylglucosaminyltransferases catalyze the biosynthesis of heparan sulfate (1994), J. Biol. Chem., 269, 28809-28814.
[Altmann 1993] Altmann, F.; Kornfeld, G.; Dalik, T.; Staudacher, E.; Glossl, J. Processing of asparagine-linked oligosaccharides in insect cells. N-acetylglucosaminyltransferase I and II activities in cultured lepidopteran cells (1993), Glycobiology, 3, 619-625.
[Alton 1994] Alton, G.; Srivastava, G.; Kaur, K.J.; Hindsgaul, O. Use of N-acetylglucosaminyltransferases I and II in the synthesis of a dideoxypentasaccharide (1994), Bioorg. Med. Chem., 2, 675-680.
[Bendiak 1987] Bendiak, B.; Schachter, H. Control of glycoprotein synthesis. Purification of UDP-N-acetylglucosamine:alpha-D-mannoside beta 1-2 N-acetylglucosaminyltransferase II from rat liver (1987), J. Biol. Chem., 262, 5775-5783.
[Rogers 1983] Rogers, G.N.; Paulsen, J.C.; Daniels, R.S.; Skehel, J.J.; Wilson, I.A.; Wiley, D.C. Single amino acid substitutions in influenza haemagglutinin change receptor binding specificity (1983), Nature, 304, 76-78.
[Szumilo 1987] Szumilo, T.; Kaushal, G.P.; Elbein, A.D. Purification and properties of the glycoprotein processing N-acetylglucosaminyltransferase II from plants (1987), Biochemistry, 26, 5498-5505.
[Strasser 2000] Strasser, R.; Steinkellner, H.; Boren, M.; Altmann, F.; Mach, L.; GlÖssl, J.; Mucha, J. Molecular cloning of cDNA encoding N-acetylglucosaminyltransferase II from Arabidopsis thaliana (2000), Glycoconj. J., 16, 787-791.
[Tan 1995] Tan, J.; D'Agostaro, G.A.F.; Bendiak, B.; Reck, F.; Sarkar, M.; Squire, J.A.; Leong, P.; Schachter, H. The human UDP-N-acetylglucosamine:alpha-6-D-mannoside-beta-1,2-N-acetylglucosaminyltransferase II gene (MGAT2). Cloning of genomic DNA, localization to chromosome 14q21, expression in insect cells and purification of the recombinant protein (1995), Eur. J. Biochem., 231, 317-328.
[Schachter 1997] Schachter, H.; Chen, S.H.; Zhou, S.; Tan, J.; Yip, B.; Sarkar, M.; Spence, A. Structure and function of the genes encoding N-acetylglucosaminyltransferases which initiate N-glycan antennae (1997), Biochem. Soc. Trans., 25, 875-880.
[Chen 1998] Chen, S.H.; Zhou, S.; Tan, J.; Schachter, H. Transcriptional regulation of the human UDP-GlcNAc: alpha-6lpha-D-mannoside beta-1-2-N-acetylglucosaminyltransferase II gene (MGAT2) which controls complex N-glycan synthesis (1998), Glycoconj. J., 15, 301-308.
[Zhang 2000] Zhang, W.; Revers, L.; Pierce, M.; Schachter, H. Regulation of expression of the human beta-1,2-N-acetylglucosaminyltransferase II gene (MGAT2) by Ets transcription factors (2000), Biochem. J., 347, 511-518.
[Wang 2002] Wang, Y.; Schachter, H.; Marth, J.D. Mice with a homozygous deletion of the Mgat2 gene encoding UDP-N-acetylglucosamine:alpha-6-D-mannoside beta1,2-N-acetylglucosaminyltransferase II: a model for congenital disorder of glycosylation type IIa (2002), Biochim. Biophys. Acta, 1573, 301-311.
[Reck 1994a] Reck, F.; Springer, M.; Paulsen, H.; Brockhausen, I.; Sarkar, M.; Schachter, H. Synthesis of tetrasaccharide analogs of the N-glycan substrate of beta-(1->2)-N-acetylglucosaminyltransferase II using trisaccharide precursors and recombinant beta-(1->2)-N-acetylglucosaminyltransferase I (1994), Carbohydr. Res., 259, 93-101.
[Leeb 1997] Leeb, T.; Kriegesmann, B.; Baumgartner, B.G.; Klett, C.; Yerle, M.; Hameister, H.; Brenig, B. Molecular cloning of the porcine beta-1,2-N-acetylglucosaminyltransferase II gene and assignment to chromosome 1q23-q27 (1997), Biochim. Biophys. Acta, 1336, 361-366.
[Reck 1994b] Reck, F.; Meinjohanns, E.; Springer, M.; Wilkens, R.; Van Dorst, J.A.; Paulsen, H.; Moller, G.; Brockhausen, I.; Schachter, H. Synthetic substrate analogues for UDP-GlcNAc: Man alpha 1-6R beta(1-2)-N-acetylglucosaminyltransferase II. Substrate specificity and inhibitors for the enzyme (1994), Glycoconj. J., 11, 210-216.
[D'Agostaro 1995] D'Agostaro, G.A.F.; Zingoni, A.; Moritz, R.L.; Simpson, R.J.; Schachter, H.; Bendiak, B. Molecular cloning and expression of cDNA encoding the rat UDP-N-acetylglucosamine:alpha-6-D-mannoside beta-1,2-N-acetylglucosaminyltransferase II (1995), J. Biol. Chem., 270, 15211-15221.
[Tsitilou 2003] Tsitilou, S.G.; Grammenoudi, S. Evidence for alternative splicing and developmental regulation of the Drosophila melanogaster Mgat2 (N-acetylglucosaminyltransferase II) gene (2003), Biochem. Biophys. Res. Commun., 312, 1372-1376.
[Takamatsu 2005] Takamatsu, S.; Inoue, N.; Katsumata, T.; Nakamura, K.; Fujibayashi, Y.; Takeuchi, M. The relationship between the branch-forming glycosyltransferases and cell surface sugar chain structures (2005), Biochemistry, 44, 6343-6349.
[Tomiya 2003] Tomiya, N.; Howe, D.; Aumiller, J.J.; Pathak, M.; Park, J.; Palter, K.B.; Jarvis, D.L.; Betenbaugh, M.J.; Lee, Y.C. Complex-type biantennary N-glycans of recombinant human transferrin from Trichoplusia ni insect cells expressing mammalian beta-1,4-galactosyltransferase and beta-1,2-N-acetylglucosaminyltransferase II (2003), Glycobiology, 13, 23-34.
[Bobrowicz 2004] Bobrowicz, P.; Davidson, R.C.; Li, H.; Potgieter, T.I.; Nett, J.H.; Hamilton, S.R.; Stadheim, T.A.; Miele, R.G.; Bobrowicz, B.; Mitchell, T.; Rausch, S.; Renfer, E.; Wildt, S. Engineering of an artificial glycosylation pathway blocked in core oligosaccharide assembly in the yeast Pichia pastoris: Production of complex humanized glycoproteins with terminal galactose (2004), Glycobiology, 14, 757-766.
[Schachter 2000] Schachter, H. The joys of HexNAc. The synthesis and function of N- and O-glycan branches (2000), Glycoconj. J., 17, 465-483.
[Mucha 2003] Mucha, J.; Svoboda, B.; Kappel, S.; Strasser, R.; Bencur, P.; Froehwein, U.; Schachter, H.; Mach, L.; Gloessl, J. Two closely related forms of UDP-GlcNAc:alpha6-D-mannoside beta1,2-N-acetylglucosaminyltransferase II occur in the clawed frog Xenopus laevis (2003), Glycoconj. J., 19, 187-195.
[Schachter 2003] Schachter, H.; Reck, F.; Paulsen, H. Use of synthetic oligosaccharide substrate analogs to map the active sites of N-acetylglucosaminyltransferases I and II (2003), Methods Enzymol., 363, 459-475.
[Hanneman 2006] Hanneman, A.J.; Rosa, J.C.; Ashline, D.; Reinhold, V.N. Isomer and glycomer complexities of core GlcNAcs in Caenorhabditis elegans (2006), Glycobiology, 16, 874-890.
[Izumikawa 2006] Izumikawa, T.; Egusa, N.; Taniguchi, F.; Sugahara, K.; Kitagawa, H. Heparan sulfate polymerization in Drosophila (2006), J. Biol. Chem., 281, 1929-1934.
[Ito 2007] Ito, H.; Akiyama, M.; Nakagawa, H.; Uematsu, R.; Deguchi, K.; McMillan, J.R.; Nishimura, S.; Shimizu, H. N-Linked neutral oligosaccharides in the stratum corneum of normal and ichthyotic skin (2007), Arch. Dermatol. Res., 298, 403-407.
[Lee 2007] Lee, S.; Grigorian, A.; Pawling, J.; Chen, I.; Gao, G.; Mozaffar, T.; McKerlie, C.; Demetriou, M. N-Glycan processing deficiency promotes spontaneous inflammatory demyelination and neurodegeneration (2007), J. Biol. Chem., 282, 33725-33734.
[Kim 2008] Kim, N.Y.; Kim, H.G.; Kim, Y.H.; Chung, I.S.; Yang, J.M. Expression and characterization of human N-acetylglucosaminyltransferases and alpha2,3-sialyltransferase in insect cells for in vitro glycosylation of recombinant erythropoietin (2008), J. Microbiol. Biotechnol., 18, 383-391.
[Chen 2009] Chen, H.L.; Li, C.F.; Grigorian, A.; Tian, W.; Demetriou, M. T cell receptor signaling co-regulates multiple Golgi genes to enhance N-glycan branching (2009), J. Biol. Chem., 284, 32454-32461.
[Geisler 2012] Geisler, C.; Jarvis, D.L. Substrate specificities and intracellular distributions of three N-glycan processing enzymes functioning at a key branch point in the insect N-glycosylation pathway (2012), J. Biol. Chem., 287, 7084-7097.
[Damerow 2016] Damerow, M.; Graalfs, F.; Guether, M.L.; Mehlert, A.; Izquierdo, L.; Ferguson, M.A. A gene of the beta3-glycosyltransferase family encodes N-acetylglucosaminyltransferase II function in Trypanosoma brucei (2016), J. Biol. Chem., 291, 13834-13845 .
[Miyazaki 2018] Miyazaki, T.; Kato, T.; Park, E.Y. Heterologous expression, purification and characterization of human beta-1,2-N-acetylglucosaminyltransferase II using a silkworm-based Bombyx mori nucleopolyhedrovirus bacmid expression system (2018), J. Biosci. Bioeng., 126, 15-22 .
[Miyazaki 2019] Miyazaki, T.; Miyashita, R.; Mori, S.; Kato, T.; Park, E.Y. Expression and characterization of silkworm Bombyx mori beta-1,2-N-acetylglucosaminyltransferase II, a key enzyme for complex-type N-glycan biosynthesis (2019), J. Biosci. Bioeng., 127, 273-280 .
[Kadirvelraj 2018] Kadirvelraj, R.; Yang, J.Y.; Sanders, J.H.; Liu, L.; Ramiah, A.; Prabhakar, P.K.; Boons, G.J.; Wood, Z.A.; Moremen, K.W. Human N-acetylglucosaminyltransferase II substrate recognition uses a modular architecture that includes a convergent exosite (2018), Proc. Natl. Acad. Sci. USA, 115, 4637-4642 .
[Kajiura 2020] Kajiura, H.; Nakamura, Y.; Nishimura, M.; Ohashi, T.; Misaki, R.; Fujiyama, K. Characterization of Bombyx mori N-acetylglucosaminyltransferase II splicing variants (2020), Biochem. Biophys. Res. Commun., 529, 404-410 .